# CITED2 (Cbp/p300 interacting transactivator with ED-rich tail 2)

Organism: Homo sapiens
Source: TRRUST v2
Content: regulatory links found by sentence-based text mining and checked by hand

Repressed targets (2):
- MMP1 (matrix metallopeptidase 1): PMID 12960175
- MMP13 (matrix metallopeptidase 13): PMID 12960175
